# HutC regulon

Organism: Pseudomonas syringae pv. tomato str. DC3000
Source: RegPrecise 3
Regulator type: Transcription factor
Regulation mode: repressor
Size: 12 genes in 3 operons
Method: comparative genomics reconstruction; positions are relative to the first gene's start codon

Regulated operons:
- hutC-hutD. Site: TAATTTGTATATACATATAC at -142 (score 5.3). Genes: hutC (PSPTO5172): Histidine utilization repressor, GntR family; hutD (PSPTO5173): Conserved hypothetical protein related to histidine degradation.
- hutF. Site: GTATATGTATATACAAATTA at -41 (score 5). Genes: hutF (PSPTO5171): Formiminoglutamic iminohydrolase (EC 3.5.3.13).
- hutU-hutX-hutW-hutV-hutH2-hutH-hisT-hutI-hutG. Sites: TTGATTGCATATGCTTGTAT at -10 (score 4.6); ATGCTTGTATGTACAAGTAG at 0 (score 5.9). Genes: hutU (PSPTO5270): Urocanate hydratase (EC 4.2.1.49); hutX (PSPTO5271): Histidine ABC transporter, histidine-binding protein (TC 3.A.1); hutW (PSPTO5272): Histidine ABC transporter, permease protein (TC 3.A.1); hutV (PSPTO5273): Histidine ABC transporter, ATP-binding protein; hutH2 (PSPTO5274): Histidine ammonia-lyase (EC 4.3.1.3); hutH (PSPTO5275): Histidine ammonia-lyase (EC 4.3.1.3); hisT (PSPTO5276): Histidine transport protein (permease); hutI (PSPTO5277): Imidazolonepropionase (EC 3.5.2.7); hutG (PSPTO5278): N-formylglutamate deformylase (EC 3.5.1.68).

Biological process: Histidine utilization
Effector: cis-Urocanic acid
Regulator family: GntR/Others
Regulator locus tag: PSPTO5172
Regulog: HutC - Pseudomonadaceae
